Relations of Homo sapiens TNFSF18 in Comparative Toxicogenomics Database, through Pathway Commons

TNFSF18 is affected by Arsenic Trioxide [PMID 17530438, 21461292]; Copper [PMID 20971185]; N(alpha)-methyl-L-tryptophan [PMID 31054353]; S-(1,2-dichlorovinyl)-L-cysteine [PMID 35811015]; aripiprazole [PMID 31476115]; disodium selenite [PMID 24383545]; ozone [PMID 31476115]; silicon dioxide [PMID 23806026]; sodium arsenite [PMID 34032870].